Organism: Pseudomonas aeruginosa PAO1
Location: Unknown
General function: extracellular transport

## Gene Ontology
Process: extracellular transport

Protein: hypothetical protein (PA2669)